Drug group: Drugs for opioid dependence
KEGG drug group DG01717

[Class]
  Other
  DG01718  Drugs for addictive disorder

[Members]
  Buprenorphine
  D07132  Buprenorphine (JAN/INN)  <JP/US>
  D00836  Buprenorphine hydrochloride (JP18/USP)  <JP/US>
  Methadone
  D08195  Methadone (BAN)
  D02102  Methadone hydrochloride (JAN/USP)  <JP/US>
  Levacetylmethadol
  D04716  Levomethadyl acetate (USAN); Levacetylmethadol (INN)
  D00840  Levomethadyl acetate hydrochloride (USAN)
  Lofexidine
  D08141  Lofexidine (INN)
  D04765  Lofexidine hydrochloride (USAN)  <US>
  Levomethadone
  D08121  Levomethadone (INN)
  D08122  Levomethadone hydrochloride
  Diamorphine
  D07286  Diamorphine (BAN)
  D07810  Diacetylmorphine hydrochloride
  D10250  Buprenorphine and naloxone  <US>
  Nalorphine
  D08247  Nalorphine (INN)
  D08248  Nalorphine hydrochloride (USP)
  Naloxone
  D08249  Naloxone (INN)
  D01340  Naloxone hydrochloride (JP18/USP)  <JP/US>
  D11620  Naloxone hydrochloride dihydrate  <US>
